Ortholog: bicarbonate transport system ATP-binding protein
KEGG ortholog K11953
Symbol: cmpD
EC: 7.3.2.-

## Pathways
ABC transporters (map02010)

## Functional classification
KEGG pathway modules > Structural complex > Environmental information processing > Mineral and organic ion transport system > M00321  Bicarbonate transport system
Enzymes > 3. Hydrolases > 3.6  Acting on acid anhydrides > 3.6.3  Acting on acid anhydrides to catalyse transmembrane movement of substances > 3.6.3.-
Transporters > ABC Transporters, Prokaryotic Type > Mineral and organic ion transporters > Bicarbonate transporter [Table]

## Genes in model organisms
Synechocystis sp. PCC 6803: nrtD

## References
Maeda S et al. Bicarbonate binding activity of the CmpA protein of the cyanobacterium Synechococcus sp. strain PCC 7942 involved in active transport of bicarbonate. J Biol Chem 275:20551-5 (2000)
Omata T et al. Identification of an ATP-binding cassette transporter involved in bicarbonate uptake in the cyanobacterium Synechococcus sp. strain PCC 7942. Proc Natl Acad Sci U S A 96:13571-6 (1999)
